An enzyme class
Reactions measured:
- H2O + Reduced glutathione <-> L-Glutamate + L-Cysteinylglycine
- Reduced glutathione + L-Amino acid <-> L-Cysteinylglycine + (5-L-Glutamyl)-L-amino acid
- Taurine + (5-L-Glutamyl)-peptide <-> Peptide + 5-Glutamyl-taurine
- H2O + Leukotriene C4 <-> Glutamate + Leukotriene D4
- H2O + R-S-Glutathione <-> L-Glutamate + R-S-Alanylglycine
- L-Glutamate + 3-Cyano-L-alanine <-> H2O + gamma-Glutamyl-beta-cyanoalanine
- Glutamate + 3-Cyano-L-alanine <-> H2O + CO2 + gamma-Glutamyl-beta-aminopropiononitrile
- Amino acid + (5-L-Glutamyl)-peptide <-> CO2 + Peptide + 5-L-Glutamyl amino acid
- (5-L-Glutamyl)-peptide + Se-Methylselenocysteine <-> Peptide + gamma-Glutamyl-Se-methylselenocysteine
- H2O + L-alpha-Methyl-gamma-glutamyl-L-alpha-aminobutyrate <-> L-alpha-Aminobutyrate + L-alpha-Methyl glutamate
- L-Methionine + L-alpha-Methyl-gamma-glutamyl-L-alpha-aminobutyrate <-> L-alpha-Aminobutyrate + L-alpha-Methyl-gamma-glutamylmethionine
- Glycylglycine + L-gamma-Glutamyl-p-nitroanilide <-> 4-Nitroaniline + L-Glutamylglycylglycine
- H2O + L-gamma-Glutamyl-p-nitroanilide <-> L-Glutamate + 4-Nitroaniline
- L-Glutamine + Hydroxylamine <-> NH3 + L-gamma-Glutamyl hydroxamate
- Reduced glutathione + Glycylglycine <-> L-Cysteinylglycine + L-Glutamylglycylglycine
- L-Arginine + L-gamma-Glutamyl-p-nitroanilide <-> 4-Nitroaniline + L-gamma-Glutamyl-L-arginine
- Reduced glutathione + 1-Aminocyclopropane-1-carboxylate <-> L-Cysteinylglycine + 1-(gamma-Glutamyl)cyclopropane-1-carboxylic acid
- Glycylglycine + L-gamma-Glutamyl-3-carboxy-p-nitroanilide <-> 5-Amino-2-nitrobenzoic acid + L-Glutamylglycylglycine

EC 2.3.2.2, gamma-glutamyltransferase (SABIO-RK enzyme)
Other names: L-glutamyltransferase; GGT; (5-L-glutamyl)-peptide:amino-acid 5-glutamyltransferase; glutamyl transpeptidase; alpha-glutamyl transpeptidase; gamma-glutamyl peptidyltransferase; gamma-glutamyl transpeptidase; gamma-GPT; gamma-GT; gamma-GTP; L-gamma-glutamyl transpeptidase; L-gamma-glutamyltransferase; gamma-glutamyltranspeptidase
Class: Transferases > Acyltransferases > Aminoacyltransferases